Reaction: formate:NADP+ oxidoreductase
KEGG reaction R00134

Equation
Formate + NADP+ <=> CO2 + NADPH + H+

Compounds
  NADPH (C00005, C21H30N7O17P3)
  NADP+ (C00006, C21H29N7O17P3)
  CO2 (C00011, CO2)
  Formate (C00058, CH2O2)
  H+ (C00080, H)

Substrate-product pairs
  NADPH / NADP+ (RC00001)
  CO2 / Formate (RC02796)

Pathways
  Methane metabolism (map00680)
  Other carbon fixation pathways (map00720)
  Metabolic pathways (map01100)
  Microbial metabolism in diverse environments (map01120)
  Carbon metabolism (map01200)

Modules
  Reductive acetyl-CoA pathway (Wood-Ljungdahl pathway) (M00377)

Enzymes
  formate dehydrogenase (NADP+) (EC 1.17.1.10)

Orthologs
  formate dehydrogenase (NADP+) alpha subunit (fdhA, K05299)
  formate dehydrogenase (NADP+) beta subunit (fdhB, K15022)

Cross-references
  RHEA: 12003
